Reaction: (3S)-Hydroxy-Eicosa-Cis,Cis,Cis-11,14,17-Trienoyl Coenzyme A + NADP(+) = 3-Oxoeicosa-Cis,Cis,Cis-11,14,17-Trienoyl Coenzyme A + NADPH
Not balanced or not checked.
Compounds:
- (3S)-Hydroxy-Eicosa-Cis,Cis,Cis-11,14,17-Trienoyl Coenzyme A (MNXM1092222; biggM:M00086)
- NADP(+) (MNXM5; chebi:58349), C21H25N7O17P3, charge -3, SMILES NC(=O)C1=CC=C[N+]([C@@H]2O[C@H](COP(=O)([O-])OP(=O)([O-])OC[C@H]3O[C@@H](N4C=NC5=C4N=CN=C5N)[C@H](OP(=O)([O-])[O-])[C@@H]3O)[C@@H](O)[C@H]2O)=C1
- 3-Oxoeicosa-Cis,Cis,Cis-11,14,17-Trienoyl Coenzyme A (MNXM1092225; biggM:M00869)
- NADPH (MNXM738702; chebi:57783), C21H26N7O17P3, charge -4, SMILES NC(=O)C1=CN([C@@H]2O[C@H](COP(=O)([O-])OP(=O)([O-])OC[C@H]3O[C@@H](N4C=NC5=C4N=CN=C5N)[C@H](OP(=O)([O-])[O-])[C@@H]3O)[C@@H](O)[C@H]2O)C=CC1

The same reaction in each source database:
- BiGG: Nicotinamide adenine dinucleotide phosphate + (3S)-Hydroxy-Eicosa-Cis,Cis,Cis-11,14,17-Trienoyl Coenzyme A = H+ + Nicotinamide adenine dinucleotide phosphate - reduced + 3-Oxoeicosa-Cis,Cis,Cis-11,14,17-Trienoyl Coenzyme A

Names: Very-Long-Chain 3-Oxoacyl Coenzyme A Reductase

Source identifiers: BiGG HMR_2533
MetaNetX MNXR158533
